A KEGG ortholog group

Diseases:
* Autosomal dominant intellectual developmental disorder (H00773)

Functional classification:
* KEGG Orthology (KO) > Brite Hierarchies > Protein families: genetic information processing > Transcription factors
* Transcription factors > Eukaryotic type > Zinc finger > Cys2His2 others

This ortholog is human immunodeficiency virus type I enhancer-binding protein.
KEGG ortholog K09239
Symbol: HIVEP

Genes in model organisms:
* Homo sapiens (human): HIVEP1, HIVEP2, HIVEP3
* Mus musculus (house mouse): Hivep1, Hivep2, Hivep3
* Drosophila melanogaster (fruit fly): shn
* Rattus norvegicus (rat): Hivep1, Hivep2, Hivep3
* Danio rerio (zebrafish): hivep1, hivep2b, hivep2a, hivep3b

References:
* Durr U et al. Isolation and characterization of the Xenopus HIVEP gene family. Eur J Biochem 271:1135-44 (2004) doi:10.1111/j.1432-1033.2004.04017.x
* Hicar MD et al. Structure of the human zinc finger protein HIVEP3: molecular cloning, expression, exon-intron structure, and comparison with paralogous genes HIVEP1 and HIVEP2. Genomics 71:89-100 (2001) doi:10.1006/geno.2000.6425
